MEGALENCEPHALIC LEUKOENCEPHALOPATHY WITH SUBCORTICAL CYSTS
Organism: Homo sapiens
Source: DisGeNet, disease

Members (2):
HEPACAM, MLC1